MNXR170028: reaction in the MetaNetX namespace

Reaction: H(+) + N-carbamoyl-D-methionine = D-5-[2-(methylsulfanyl)ethyl]hydantoin + H2O
Mass and charge balanced.
Compounds:
- H(+) (MNXM1; mnx:PROTON), H, charge 1, SMILES [H+]
- N-carbamoyl-D-methionine (MNXM745169; chebi:137152), C6H11N2O3S, charge -1, SMILES CSCC[C@@H](NC(N)=O)C(=O)[O-]
- D-5-[2-(methylsulfanyl)ethyl]hydantoin (MNXM48368; chebi:137150), C6H10N2O2S, charge 0, SMILES CSCC[C@H]1NC(=O)NC1=O
- H2O (WATER; mnx:WATER), H2O, charge 0, SMILES [H]O[H]

The same reaction in each source database:
- Rhea 53300: D-5-[2-(methylsulfanyl)ethyl]hydantoin + H2O = N-carbamoyl-D-methionine + H(+)
